# HAP2 regulon

Organism: Saccharomyces cerevisiae S288c
Source: YEASTRACT+
Targets: 1632 genes: 196 with DNA binding evidence, 1488 with expression evidence, 52 with both
Sign: positive means that the factor raises the gene's expression

lacZ - wt vs mutant promoter sequence (direct evidence; Lodi 1999, PMID 10628845). Strain S288c. Condition: 0,1% glucose 2% lactate. Genes positively regulated (1):
DLD1

lacZ - wt vs mutant promoter sequence (direct evidence; Trawick 1992, PMID 1314953). Strain S288c. Condition: 2% lactate  100mg/mL of b-aminolevulinic acid. Genes positively regulated (1):
COX6

In vivo UV-photofootprinting (direct evidence; Morohashi 2008, PMID 18239271). Strain S288c. Condition: SC medium; mid-log phase. Genes bound (1):
CYC1

lacZ - wt vs mutant promoter sequence (direct evidence; Woo 2009, PMID 18977319). Strain S288c. Condition: YPGal medium; mid-log phase. Genes positively regulated (1):
COX6

lacZ - wt vs mutant promoter sequence (direct evidence; Dorsman 1990, PMID 2167771). Strain S288c. Condition: YPR (raffinose). Genes positively regulated (1):
QCR2

EMSA (direct evidence; Olesen 1987, PMID 2826015). Strain S288c. Genes bound (1):
CYC1

lacZ - wt vs mutant promoter sequence (direct evidence; Keng 1987, PMID 3321068). Strain S288c. Genes bound (1):
HEM1

lacZ - wt vs mutant promoter sequence (direct evidence; Betina 1995, PMID 7758459). Strain S288c. Condition: 2% raffinose. Genes positively regulated (1):
PET9

lacZ - wt vs mutant promoter sequence (direct evidence; Rosenkrantz 1994, PMID 7984086). Strain S288c. Genes bound (1):
CIT1

lacZ - wt vs mutant promoter sequence (direct evidence; Dang 1996, PMID 8606156). Strain S288c. Condition: Minimal galactose medium. Genes positively regulated (1):
GDH1

lacZ - wt vs mutant promoter sequence (direct evidence; Watt 1997, PMID 9037103). Strain S288c. Condition: YPD medium; mid-log phase. Genes positively regulated (1):
UBI4

lacZ - wt vs mutant promoter sequence (direct evidence; Flattery-O'Brien 1997, PMID 9044264). Strain S288c. Condition: YEPL (lactate) early exponential. Genes positively regulated (1):
SOD2

lacZ - wt vs mutant promoter sequence (direct evidence; Pinkham 1997, PMID 9108135). Strain S288c. Condition: 2% lactate. Genes positively regulated (1):
SOD2

Chip-on-chip (direct evidence; Lee 2002, PMID 12399584). Strain S288c. Condition: YPD medium; mid-log phase. Genes bound (138):
POP7, PEX32, YBP1, ATG12, ALG7, GPX2, RIF1, YCL065W, FEN2, HMRA2, EMA35, ADH7, INH1, SUB2, COX9, IDP1, RAD28, MIX14, YDR042C, PLP1, ATP5, BFR2, VPS74, FRQ1, ARH1,
ATP17, PRP3, VPS3, SPS2, QCR7, YDR543C, YDR544C, YRF1-1, YEL025C, RIP1, GRX4, SNO3, PES4, YGL193C, COX13, COX4, RPL1B, ITC1, ERG26, NOP7, YGR127W, QCR9, PHO81, YHB1, OSH7,
QCR10, SMF2, COX6, LAM1, EGD2, MDM31, CFD1, RPA34, SFH5, COX16, MIR1, BNA2, YJR079W, EAF6, ATP2, ATP7, PUT3, TPO1, ISA1, COX12, UPS2, YLR169W, YLR171W, MSC3, CCC1,
SEC72, YLR294C, ATP14, YLR296W, COX8, YLR463C, YRF1-5, NDI1, YML119W, RPM2, YML089C, UFO1, ARP9, IOC4, RTP1, RPL36A, COX7, ROY1, YRF1-6, YNL338W, YNL337W, PCL1, AAH1, COX5A, IDP3,
ARG8, SPO21, AVO1, YNG1, CYT1, RIO1, ADE2, PDR5, SLP1, NOC2, YOR248W, YOR268C, PAC1, UBC11, ATP15, MDL2, RKM1, TYW1, RPS9A, VTC3, CTF19, ATP20, RPC82, QCR2, ATP1,
COR1, YBL044W, ECM15, OLA1, CHS2, ATP3, SNR190, SNR57, SNR70, YNCJ0018W, YNCB0007W, YNCH0003C, YNCJ0001C

Chip-on-chip (direct evidence; Harbison 2004, PMID 15343339). Strain S288c. Genes bound (55):
ALG7, GPX2, GLT1, UGA3, ENA1, RSM10, CPP2, HIM1, ATP17, SPS2, QCR7, GCN4, YEL008W, NOP16, GRX4, FRS2, GAT1, QCR6, COX4, YGR018C, UGA1, MEP1, YGR122W, QCR9, YHB1,
QCR10, COX6, DAL2, DCG1, DAL3, MGA2, RPA34, MIR1, BNA2, YJR079W, YJR149W, ISA1, AAT2, MLO50, CCC1, SLP1, YOR268C, PAC1, GDH1, YOR376W, DIP5, TYW1, SPO19, VTC3, CTF19,
VMA13, ASN1, ECM13, OLA1, SDC25

ChIP-exo (direct evidence; Rossi 2021, PMID 33692541). Strain BY4741. Condition: YPD medium, 25.C. Genes bound (43):
TEF2, FYV5, MIC10, PRD1, GLT1, UGA3, ENA2, YEL025C, RIP1, GCN4, YEL008W, GRX4, TMT1, GAT1, QCR6, PHO4, PUS2, PYC1, QCR9, TDH3, YAP1802, MPC3, COX6, MIR1, TPO1,
ISA1, CCW12, CCC1, NDI1, RPM2, ATP18, RKM1, TYW1, SKS1, RMI1, YPR064W, ROX1, TEF1, ASN1, YBL044W, ECM13, PET9, YHR050W-A

lacZ - wt vs TF mutant (indirect evidence; Kennedy 1999, PMID 10209263). Strain BWG1-7a. Condition: SC medium+galactose; aerobic growth conditions. Genes positively regulated (1):
ERG9

lacZ - wt vs TF mutant (indirect evidence; Liu 1999, PMID 10490611). Strain PSY142. Condition: rho0 cells cultivated in YP medium with 2% raffinose. Genes positively regulated (1):
CIT1

lacZ - wt vs TF mutant (indirect evidence; Liu 1999, PMID 10490611). Strain PSY142. Condition: rho+ cells cultivated in YP medium with 2% raffinose. Genes positively regulated (1):
CIT1

lacZ - wt vs TF mutant (indirect evidence; Liu 1999, PMID 10490611). Strain PSY142. Condition: rho+ cells cultivated in YP medium with 5% glucose. Genes positively regulated (1):
CIT1

 (Blom 2000, PMID 10788368). Strain S288c. Genes regulated, sign not stated (1):
QCR7

lacZ - wt vs TF mutant (indirect evidence; Ramil 2000, PMID 10972830). Strain S288c. Condition: Minimal medium with 0,1% glucose 2% ethanol 2% lactate. Genes positively regulated (2):
CYC1, CYB2

Northern blot - wt vs TF mutant (indirect evidence; Grauslund 2000, PMID 11142398). Strain S288c. Genes regulated, sign not stated (1):
GUT2

lacZ - wt vs TF mutant (indirect evidence; Lodi 2002, PMID 11810259). Strain S288c. Condition: 2% ethanol. Genes positively regulated (1):
JEN1

lacZ - wt vs TF mutant (indirect evidence; Riego 2002, PMID 12054566). Strain S288c. Condition: Minimal medium; mid-log phase. Genes positively regulated (1):
GDH1

Northern blot - wt vs TF mutant (indirect evidence; Hagerman 2002, PMID 12393187). Strain Hapwt (a ura3 leu2 ade1 his4). Condition: Early log phase cells treated with YN medium supplemented with 1 mM oleate for 2 h. Genes negatively regulated (1):
COQ5

lacZ - wt vs TF mutant (indirect evidence; Hagerman 2002, PMID 12393187). Strain Hapwt (a ura3 leu2 ade1 his4). Condition: Cells expressing pCOQ5-lacZ grown in YN medium supplemented with 1 mM oleate for 18 h. Genes negatively regulated (1):
COQ5

RT-PCR - wt vs TF mutant (indirect evidence; Wong 2003, PMID 12614847). Strain S288c. Condition: Exponential-phase cells cultivated in SC medium. Genes positively regulated (1):
TSA2

Northern blot - wt vs TF mutant (indirect evidence; Bowman 1992, PMID 1310523). Strain BWG1-7. Condition: YP medium + Galactose as carbon source. Genes positively regulated (1):
CYC1

lacZ - wt vs TF mutant (indirect evidence; Oechsner 1992, PMID 1316998). Strain S288c. Condition: YPGal medium; mid-log phase. Genes positively regulated (1):
CYT1

lacZ - wt vs TF mutant (indirect evidence; Keng 1992, PMID 1508149). Strain S288c. Condition: YPD medium; mid-log phase. Genes positively regulated (2):
HEM3, HEM1

Western blot - wt vs TF mutant (indirect evidence; Chen 2005, PMID 15692048). Strain S288C. Condition: Raffinose medium. Genes positively regulated (1):
ACO1

lacZ - wt vs TF mutant (indirect evidence; Avendaño 2005, PMID 15948967). Strain LWG1. Condition: b-Gal activity was determined in extracts obtained from yeast cells harvested during exponential growth on 2% ethanol as carbon source and ammonium sulphate as the nitrogen source. Genes positively regulated (1):
GDH3

Northern blot - wt vs TF mutant (indirect evidence; Pastor 2009, PMID 19720830). Strain S288c. Condition: Osmotic stress; Exponential phase cells cultivated in YPD growth medium supplemented with 0.4 M NaCl. Genes positively regulated (3):
COX6, SDH2, CIT1

Luciferase - wt vs mutant promoter sequence (indirect evidence; Ihrig 2010, PMID 20008079). Strain S288c. Condition: 50mM FeCl3. Genes positively regulated (1):
CYC1

Microarray analysis - wt vs TF mutant (indirect evidence; Reimand 2010, PMID 20385592). Strain S288c. Condition: YPD medium; mid-log phase. Genes positively regulated (4):
APE2, YML009W-B, YML009C-A, YDR034C-D

Microarray analysis - wt vs TF mutant (indirect evidence; Reimand 2010, PMID 20385592). Strain S288c. Condition: YPD medium; mid-log phase. Genes negatively regulated (2):
YML101C-A, YML094C-A

lacZ - wt vs TF mutant (indirect evidence; Repetto 1990, PMID 2115121). Strain S288c. Condition: YPGal medium; mid-log phase. Genes positively regulated (1):
KGD2

lacZ - wt vs TF mutant (indirect evidence; Repetto 1989, PMID 2503710). Strain D273-10B/A1. Condition: WOGal medium (2% galactose, 0.67% Difco yeast nitrogen base without amino acids). Genes positively regulated (1):
KGD1

 (Trawick 1989, PMID 2540169). Strain S288c. Genes regulated, sign not stated (1):
COX6

 (Forsburg 1989, PMID 2557058). Strain S288c. Genes regulated, sign not stated (1):
COX4

lacZ - wt vs TF mutant (indirect evidence; Thorsness 1989, PMID 2685574). Strain S288c. Condition: Minimal medium; mid-log phase. Genes negatively regulated (1):
HMG1

lacZ - wt vs TF mutant (indirect evidence; Trueblood 1988, PMID 2847035). Strain S288c. Condition: YPD medium; mid-log phase. Genes positively regulated (1):
COX5A

RT-PCR - wt vs TF mutant (indirect evidence; Zhang 2017, PMID 28830930). Strain W303. Condition: YEP medium + 2% glucose. Genes positively regulated (1):
HAP4

RT-PCR - wt vs TF mutant (indirect evidence; Zhang 2017, PMID 28830930). Strain W303. Condition: YEP medium + 2% galactose. Genes positively regulated (1):
HAP4

Northern blot - wt vs TF mutant (indirect evidence; Guarente 1984, PMID 6319028). Strain BWG1-7a. Condition: YNB medium. Genes positively regulated (1):
CYC1

Northern blot - wt vs TF mutant (indirect evidence; Crawford 1995, PMID 7896850). Strain S288c. Condition: Anaerobiosis. Genes positively regulated (1):
YHB1

Northern blot - wt vs TF mutant (indirect evidence; Dang 1994, PMID 7900416). Strain BWG1-7a. Condition: YP galactose medium. Genes positively regulated (3):
PTP1, SDH1, RPM2

lacZ - wt vs TF mutant (indirect evidence; Dang 1994, PMID 7900416). Strain BWG1-7a. Condition: YPD. Genes positively regulated (3):
PTP1, SDH1, RPM2

Northern blot - wt vs TF mutant (indirect evidence; Daignan-Fornier 1994, PMID 8195189). Strain BWG1-7a. Condition: YP galactose medium. Genes positively regulated (2):
SDH4, SDH3

lacZ - wt vs TF mutant (indirect evidence; Daignan-Fornier 1994, PMID 8195189). Strain BWG1-7a. Condition: Minimal medium with galactose. Genes positively regulated (3):
CYC1, SDH1, SDH3

lacZ - wt vs TF mutant (indirect evidence; Rahner 1996, PMID 8710504). Strain JS91.15-23. Condition: SC medium 0.2% glucose. Genes positively regulated (1):
CAT8

lacZ - wt vs TF mutant (indirect evidence; Dang 1996, PMID 8951815). Strain S288c. Condition: Minimal medium; mid-log phase. Genes positively regulated (1):
ASN1

Microarray analysis - WT vs TF Deletion (indirect evidence; Reimand 2010, PMID 20385592). Strain BY4741; S288C; R1158. Condition: Standard YPD conditions Dataset ewxtracted from The Longhorn Array Database (LAD). Transcription factor gene deletion. Genes negatively regulated (734):
YBR089W, YBR090C, TIM12, YBR096W, SND3, CMD1, MRPL36, YBR137W, YSY6, ARL1, SEC66, UMP1, MBA1, NTC20, RPS9B, RPL21A, ERV15, OM14, DUT1, SRB6, TRS20, RIB5, MIC12, MRPL37, SDH8,
MRPL27, HMLALPHA2, FYV5, POF1, GRX1, MXR2, CWH36, LDB16, MRPL32, YCP4, DFP3, PMP1, RIM1, RPS14A, YCR043C, IMG1, TAH1, IMG2, SSK22, ERS1, FUB1, AHC2, YCR087C-A, YCR090C, HMRA2,
YCR097W-A, GUD1, OST4, ARF1, RPL35A, RPL41A, ARF2, RPL35B, RDI1, RPP1B, HNT1, EXP1, YFH1, RPS16B, RPP1A, RPL31A, YET3, COX9, UBC9, RPS29B, STP4, NPC2, MRP10, YDL023C, YDL012C,
YDL011C, ATP16, RPS11A, PST2, RSM10, TPI1, AIM7, RPS13, SED1, SSS1, TVP15, MRX14, MRPL1, YDR124W, CCW22, RUB1, YDR154C, YDR157W, SDH4, CSN9, YDR209C, CPP2, HTB1, HTA1, PMP3,
PHM6, MGP12, GPI11, CPR5, HNT2, TIM11, CNL1, SEM1, LSM6, RPP2B, YDR396W, RPB7, STE14, YDR417C, RPL12B, RPS17B, RPS18A, TSA2, GUK1, MRPL28, UGO1, RPL27B, SMT3, GRX2, SNA2,
YDR535C, DSF1, YEL068C, SOM1, RPL12A, UTR4, HYP2, VMA3, SNU13, PMP2, VAC8, NTF2, SBH2, EDC2, ERG28, ISD11, RSM18, RPL34A, HMF1, VTC1, YER079W, GET2, PUP3, RPS8B, RPL23B,
RPS26B, LSM5, SPI1, YFL065C, YPT1, RPL22B, SMX2, YPI1, RPL2A, RPL29, YFR035C, CDC26, KGD4, ANK1, EMC4, EMP24, YGL199C, YIP4, COX13, RPS26A, CUP2, RPL1B, SOH1, MLC1, RPL28,
YGL102C, MMS2, MPC1, RPB9, ERV14, ALG13, PNC1, AGA2, RPL24A, RPL30, ERP6, STF2, VMA7, THG1, YGR025W, YGR026W, RPS25A, POP6, RPL26B, ACB1, KSS1, SCM4, SPT4, YGR064W, PAC10,
TOM20, RPL11B, RPS23A, YGR137W, YGR139W, ECL1, NAT2, TIM13, YGR182C, QCR9, YCH1, TRX2, RSM27, MRPL9, MPC3, SOL4, HUA1, RPL14B, QCR10, TIM10, RPL27A, RPS27B, PIH1, CPR2, NOP10,
AHT1, GEP4, SPL2, YHR140W, RPL42B, CHS7, RPC10, MRPL6, MPC2, SOL3, CTR2, YHR180W, SVP26, PTH1, AIM20, COA1, VPR1, RPL40A, RPL16A, RHO3, PRM5, POR2, AIM19, RPS24B, ARC15,
RPL34B, MMF1, DFG10, CBR1, APQ12, EMC5, SNL1, EST3, URM1, BET1, SEC11, NRE1, IRC24, HYR1, PEX2, BUD19, GON7, ATG27, RPL17B, QCR8, HAL5, CIS3, YJL152W, SNA3, IDS2,
TIM17, RPS21B, ALB1, RPE1, YJL119C, YJL118W, PHS1, MRPL49, SYS1, COX16, PRE3, SPC1, YJR018W, YJR020W, LSM8, YJR023C, MDE1, BNA1, VPS55, ANB1, CYC1, APS2, RPA12, HAM1, TMH11,
STE18, YJR087W, RPL43B, SOD1, RSM7, ILM1, TIM8, YRA2, EMC3, EAP1, YKT6, ACP1, CNB1, MTR2, RPL17A, MRPL38, YKL169C, ELF1, RPS27A, GPM1, NNR2, MRP8, SDH3, MRPL31, SRP21,
VPH2, CWP2, CWP1, CYT2, HOT13, YKL069W, YNK1, YKL066W, YET1, BLI1, TOA2, TMA19, MDM35, YKL033W-A, ARC19, CAP1, SFT1, RPL14A, MRP17, MET14, MRPL13, YKR012C, PRY2, FMP46, RPS21A,
KTR2, PAM17, BET3, MRPL20, RPL40B, COF1, LDB18, ISA1, POM33, EMC6, COX17, YLR001C, TEN1, SDO1, AFB1, YLR041W, NFG1, TRX1, EMA19, REX2, RPL22A, BUD28, SND2, SPC3, XYL2,
NYV1, LCL2, AHP1, CCW12, TML25, YPS3, YLR140W, SPE4, SMD3, RNH203, ASP3-1, ASP3-2, ASP3-3, ASP3-4, RPS31, RPL37A, UPS1, NCW2, PBA1, YKE2, COQ9, QRI5, PNP1, COA4, CDC42,
YLR230W, ARV1, SSP120, TMA7, RPS28B, SEC22, RPS30A, COQ11, SEC72, GSP1, YLR294C, ATP14, YLR297W, HRI1, UBC12, RPL38, YLR326W, RPS25B, RPL26A, ORM2, ATG33, GRX8, RPS22B, ARC18, YLR374C,
STP3, RPS29A, CCW14, COX8, SEI1, RPL31B, PUN1, RPN13, DIF1, RPL6B, YLR456W, COX14, YML108W, CUE4, GIM5, PRE8, YML084W, ATP18, CFF1, CPR3, BET5, RPL6A, SMA2, SML1, SPC2,
CGI121, TSA1, RPS18B, RPS17A, APT1, ERV25, RAD33, MRPL39, YPT7, MIX17, AIM34, ADI1, UBC7, RCH1, IMP2, YET2, TVP18, ABF2, IRC21, SDD2, MED11, PKR1, GAT2, RPL13B, IMP1,
AIM36, DDR48, YMR173W-A, YMR181C, ADD37, RPL36A, YMR194C-A, VTI1, ERG2, FSH2, MRPL44, ORA1, RPS10B, TAF9, RPL20A, YMR245W, HOR7, COX7, TIF11, SAP30, CUE1, MRPL33, GOT1, YMR294W-A, GSR1,
LIP1, YMR304C-A, SCW10, DIA1, YMR316C-A, KRE1, ABH1, RFA2, ZIM17, MRPS18, BXI1, RPS19B, RPL18B, TOS6, HCH1, ATX1, SUI1, PEX17, MRX7, MER1, YNL208W, NNR1, YNL184C, RPL42A, IGO1,
YNL150W, PGA2, LSM7, NAM9, FPR1, YNL134C, TOM22, NCS2, MIC27, RHO2, YNL089C, SWS2, TPM1, TOM7, RPL16B, RPL9B, OCA2, COX5A, YNL046W, YIP3, YNL043C, HHT2, HHF2, PET8, SWM2,
CSE2, RCF2, ATP23, HUB1, MRPS12, RSM19, TRM112, MSO1, MNT4, YNR066C, CSS3, GRE2, YOL150C, PSF3, NOP8, RIB4, RRP40, HRT1, VPS68, RPL25, RPS19A, RPL18A, YOL118C, ZEO1, IZH4,
ATP19, DSC2, SDH5, NBA1, DDR2, RPS15, RPP2A, OPI10, MIM1, YOL014W, HTZ1, RPB11, TIR4, ERP4, HSP10, IRC23, TOM6, TMC1, BUD21, RPS7A, LEU9, RPS30B, IES4, YOR203W, RPB10,
AIM41, RCN2, RPB8, YOR225W, ISU2, RPL33B, DFR1, SRL1, YOR248W, TMA16, CDC31, RBL2, CAF20, YOR277C, RDL1, RDL2, YOR289W, RPS10A, TIM18, MBF1, DGK1, RPL20B, YOR318C, SNC2, YOR331C,
SNX3, RPS12, YOR387C, ATP15, YAH1, YPL251W, RPL36B, RBD2, VMA11, YPL229W, CHP1, RPL1A, SAR1, NIP7, PGC1, OXR1, RTC6, CBC2, DAP1, SVS1, PET20, ATG5, PPT2, POC4, RPL33A,
YPL142C, SPC29, INA17, MGR2, EEB1, SEC62, YPL088W, RPL21B, YPL071C, HTC1, GRX5, OAZ1, SGF11, ELC1, MET31, EGD1, MRPS16, RET3, DSS4, ATP20, YOP1, ERV2, IRC16, RPL43A, YPR044C,
YPR050C, MAK3, NHP6A, YPR053C, FCY1, YPR063C, ISA2, TAZ1, YPR142C, PIN3, YPR172W, BOL3, YAL045C, GCV3, POP5, SNC1, SYN8, FUN14, ERP1, UIP3, MST28, MIX23, ROX3, RPL32, SCS22,
MRP21, RPL23A, PRX1, IAI11, PRE7, ERD2, LSM2, POP8, LDB7, HTA2, HTB2, NTH2, RCR1, HHF1, HHT1, GRX7, CPP1, PDX3, RPS11B, RFS1, YBR062C, ALG14, ECM8, SLM4, UBC4,
RPL19A, ICS3, YJL068C, MPM1, DLS1, YJL064W, LOG1, ECM19, YER087C-A

Microarray analysis - WT vs TF Deletion (indirect evidence; Reimand 2010, PMID 20385592). Strain BY4741; S288C; R1158. Condition: Standard YPD conditions Dataset ewxtracted from The Longhorn Array Database (LAD). Transcription factor gene deletion. Genes positively regulated (729):
PBY1, GRS1, MAK5, SUP45, AMN1, BEM1, YBR220C, AAG1, HIS7, PPS1, SSH1, SPB1, LRE1, EMC1, HIS4, PGS1, YCR018C-A, RRT12, BUD23, YCR049C, ARE1, YCR050C, PWP2, PAT1, SSB1,
YDL228C, HEM3, DLD2, GLT1, NRP1, SAS10, NOP14, COP1, CCT4, BPL1, RPO21, PPH21, TRM3, PMT1, SUB2, SYO1, NAT1, BSC1, SNQ2, KRS1, ENA2, PDC2, RLI1, GIS1, ALT2,
VBA4, TRM1, KIN1, SAC6, YCF1, SAN1, SSY1, SUP35, SND1, YDR187C, MSS116, MSC2, UME6, GCD6, TCP1, UPC2, HEM1, LYS4, SEC26, AKR1, HEL2, SRP101, DPL1, CFT1, RSC3,
SUM1, UTP4, MSN5, YDR340W, YDR341C, SVF1, SBE2, EFT2, YDR444W, PHO8, SPG3, SIT1, GTA1, RAD23, GCD11, ARB1, TPA1, HOM3, FCY2, RNR1, ILV1, TRP2, MET6, FLO8, KAP123,
TMN3, YCK3, DSE1, GDI1, YER152C, OXA1, PAB1, YRF1-2, YFL068W, YFL067W, YFL066C, YFL064C, GYP8, BUD27, GAT1, YFL006W, VTC2, SAD1, YFR006W, GCN20, PTR3, SMC2, YFR056C, IRC7, GUS1,
CSE1, ADE57, CDC55, MPT5, ROK1, AIM14, FLC3, SEC27, MRM2, PRP43, PAN2, HNM1, AFT1, OLE1, SCW11, STT3, PUF4, LEU1, BUD9, RME1, YGR054W, ADE6, VHT1, UTP22, VAS1,
YGR114C, YGR117C, ASN2, CAF130, ENP2, CHO2, YGR160W, TIF4631, PSD2, YGR176W, ATF2, PMT6, ADE3, ZPR1, CRM1, SMI1, YHB1, PFK1, SDA1, TNA1, APL6, MES1, ZUO1, YRF1-3, YHL050C,
YHL049C, ARN2, EFM1, ARG4, DED81, RPN1, DAP2, ERC1, PUT2, NCP1, SSZ1, TRM5, ERG7, NMD2, GGA2, TOM71, SET1, YCK1, DSE2, PRP8, NMD3, GND1, GPI16, RIX1, MNL1,
SCH9, FLO5, YHR217C, YHR218W, YHR219W, SLN1, ASG1, UTP25, THS1, RPN2, SYG1, NOT3, SSM4, TIM44, MNT3, FAA3, EPS1, MGA2, YJL225C, ACO2, SWI3, SET2, SSY5, VPS35, URA2,
CCT7, GZF3, GSH1, SAP185, VTC4, NOP9, AVT1, URB2, SSC1, CCT5, ATP2, NMD5, PMT4, HMS2, BAT2, YJR149W, AAD10, SAC1, UBA1, LOS1, FAS1, SNU114, TGL1, STB6, NUP100,
NUP120, PTM1, RGT1, IXR1, YKL030W, MAE1, TCD2, LAC1, VPS1, ALY1, TRM2, OAF3, SIS2, NUP133, PTR2, GEX2, YBT1, GPI13, FRA1, KNS1, DPS1, DRS1, DNM1, NOC3, ADE16,
RSC58, SMF3, YLR046C, FRE8, MNL2, FRS1, PET309, RGR1, SIC1, EMP70, GAA1, ALT1, KIN2, CHA4, REA1, HOG1, AVL9, MSL5, CLF1, DIP2, ACE2, TIS11, NHA1, DPH6, ACF2,
PEP3, YLR152C, ACS2, SEC10, CBF5, SWI6, MDL1, ATG26, MMR1, PWP1, NOP56, YLR198C, HRD3, CRR1, FRE1, UTP13, IFH1, ECM22, THI7, VPS34, IRC20, RCK2, YEF3, CQD2, MCM5,
YSH1, YLR278C, NNT1, CTS1, ACO1, STT4, CDC25, BUD6, MMS22, NUP2, SGD1, FKS1, KAP95, RSC2, ADE13, VPS38, DCR2, ROM2, VID22, IKI3, STE23, VPS33, AFG2, DUS3, SFP1,
UTP21, VIP1, INA1, SPP382, MAG2, CNA1, ECM30, FPR4, LEU3, SST2, PDP3, YLR462W, YLR463C, YLR464W, YLR465C, YRF1-4, YRF1-5, YML133C, NAB6, ATR1, PML39, UTP14, RPM2, ALO1, TDA9,
TCB3, NTE1, IMD4, YMD8, AMD1, SRC1, SPT5, ERG6, GIS4, CDC5, PLB2, HXT2, CLU1, SEC59, ERG5, HOF1, MSN2, IOC4, ERB1, STV1, FET3, ARG7, AEP1, RCO1, NAM7,
YMR085W, VBA1, AIP1, UTP15, SNO1, MUB1, ILV2, MYO5, FOL3, ASI1, YMR119W-A, ADE17, STO1, ECM16, POM152, RRB1, SIP5, CVM1, MMT1, RTP1, HSC82, SGS1, GYL1, PFK2, DML1,
EFR3, GAS3, SKY1, GUA1, TRS130, UBP8, RRP5, PEP5, RNA1, BCH1, ZRC1, FAA4, FCP1, PRM15, ATR2, DSS1, HSH155, ABZ2, HAS1, YMR290W-A, ADE4, ATM1, YME2, PSE1, NIP1,
YMR317W, FET4, YRF1-6, YNL338W, PEX6, MDJ2, EGT2, VNX1, EMW1, SKP2, KRI1, CLA4, MON2, MID1, SEC21, BNI1, LYP1, ORC5, DSL1, FOL1, CRS1, SLA2, KEX2, YNL235C, ALG9,
WHI3, SRP1, NPR1, IPI3, TDA7, SKO1, YNL140C, THO2, KRE33, FAR11, NMA111, DCP2, DBP2, LEU4, MET4, YNL095C, APP1, NST1, TOP2, TCB2, MKT1, NIS1, MKS1, FKH2, SUN4,
YDJ1, NOP2, ARP5, COG5, SFB2, FAP1, HDA1, PUB1, HEF3, LRO1, PRP2, URK1, ACC1, SEC12, ALG12, ABZ1, DBP6, AGA1, PET494, BRE5, HOL1, YNR065C, DSE4, AAD15, ENB1,
FRE7, SPT20, CTR9, PPM2, ALR1, HRP1, MCH4, ITR2, PKH2, SDD3, MSH2, HAL9, DUF1, IRA2, MDM20, YOL075C, HST1, RTG1, RIB2, CRT10, YOL057W, GAL11, YOL046C, PSK2, YOL037C,
YOL036W, TSR4, DIS3, TAT2, HRD1, SIN3, RRP6, AUS1, RTS1, YOR015W, STI1, EXO1, SHE4, HIR2, WHI2, RAT1, ETT1, ASE1, CKA2, ALG8, NRT1, UFE1, DIA2, TCB1, YVC1,
PTC5, ULS1, THI72, BFR1, DED1, NOC2, RET1, RFC1, YOR218C, HER1, MKK1, ABP140, PUS7, SEC63, TRE2, GCD1, YOR263C, DSE3, VPH1, YTM1, BUD7, ISW2, MCH5, SNU66, NOP58,
COT1, FAA1, GNT1, PMT3, LDB19, FRT1, MYO2, SCD5, MIP1, MRS2, ALA1, KRE5, TEA1, RPA190, YOR342C, YOR345C, REV1, MNE1, MSC6, GDS1, PDE2, PRT1, MRS6, ATF1, YRF1-7,
KEL3, CLN2, SRP68, HSP82, RVB2, FAS2, CET1, NEW1, BMS1, THI6, SRP72, RKM1, TYW1, HRR25, AFT2, APL5, NAB3, MRN1, RTT10, PPQ1, TRE1, SPT14, NIP100, MEX67, CDC60,
AIM44, NOP53, FRK1, MKK2, GIP3, NAN1, KAP120, BEM3, SSE1, SYH1, MSD1, NOG1, SSU1, ELP3, BRO1, SEN54, MOT1, GCR1, RGL1, TIM50, VPS16, YPL044C, NOP4, SSN3, PMA2,
SVL3, TRM44, SUV3, MET12, VTC3, SWI1, RRP12, PDH1, RPA135, MCM4, SDD4, YME1, NTO1, SRO7, HTS1, PUF2, TAH18, ATG11, SEC8, MED1, CLN3, FUN12, CCR4, YAR062W, YBL113C,
YBL112C, ATP1, YBL077W, ILS1, AST1, PIN4, NCL1, KAP104, CNM1, TAT1, YBR075W, RPG1, SCP160, PRY3, LAS21, MTR4, GYP6, HCA4, SDC25, YBR219C, YDR365W-B, YJR027W, LYS21, YLR035C-A, YPL257W-B,
AAP1, YJR029W, YOR192C-B, YPR158W-B

Systematic name: YGL237C
Product: transcription activator HAP2
